# hsa-miR-302b
Organism: Homo sapiens
Identifier: MIMAT0000715

Regulation collected from pathway and interaction resources:
POU5F1 (POU domain, class 5, transcription factor 1) induces transcription of hsa-miR-302b [ENCODE, TransmiR; PMID 18710938, 18725401, 21151097]
SOX2 (Transcription factor SOX-2) induces transcription of hsa-miR-302b [TransmiR; PMID 18710938, 18725401]
JMJD1C (Jumonji domain-containing protein 1C) induces transcription of hsa-miR-302b [TransmiR; PMID 24318875]
NANOG (Homeobox protein NANOG) induces transcription of hsa-miR-302b [TransmiR; PMID 24040406]
PTEN (Phosphatidylinositol 3,4,5-trisphosphate 3-phosphatase and dual-specificity protein phosphatase PTEN) induces transcription of hsa-miR-302b [TransmiR; PMID 20388916]
RARA (Retinoic acid receptor alpha) induces transcription of hsa-miR-302b [TransmiR; PMID 25040912]
SMAD1 (SMAD family member 1) represses transcription of hsa-miR-302b [TransmiR; PMID 22988237]
SMAD4 (SMAD family member 4) represses transcription of hsa-miR-302b [TransmiR; PMID 22988237]
ZFP42 (Zinc finger protein 42 homolog) induces transcription of hsa-miR-302b [TransmiR; PMID 18725401]